Curated chemical-gene interactions, Comparative Toxicogenomics Database
Organism: Callitrichinae sp.

Interactions in context:
- CYP2D19 protein results in increased chemical synthesis of the compound (PMID 21184751)

Compound: N-desisopropylpropranolol (MeSH C012878)
